captax
Sus scrofa, Comparative Toxicogenomics Database, MeSH C005563

Captax results in decreased activity of protein:
- TPO (PMID 23959146)
